MNXR164464: reaction in the MetaNetX namespace

Reaction: a 14alpha-methyl steroid (MNXM114609) + a reduced flavin (MNXM728238) + O2 (MNXM735438) = an oxidized flavin (MNXM729100) + a 14alpha-hydroxymethylsteroid (MNXM743732) + H2O (WATER)
Not balanced or not checked.
Compounds:
- a 14alpha-methyl steroid (MNXM114609; chebi:138029), C20H33*, charge 0, SMILES [*]C1CC[C@@]2(C)C3CCC4CCCCC4(C)C3CCC12C
- a reduced flavin (MNXM728238; chebi:62787), C12H11N4O2*, charge 0, SMILES [*]N1C2=CC(C)=C(C)C=C2NC2=C1NC(=O)NC2=O
- O2 (MNXM735438; chebi:15379), O2, charge 0, SMILES O=O
- an oxidized flavin (MNXM729100; chebi:60531), C12H8N4O2*, charge -1, SMILES [*]N1C2=CC(C)=C(C)C=C2N=C2C(=O)[N-]C(=O)N=C21
- a 14alpha-hydroxymethylsteroid (MNXM743732; metacycM:14a-Hydroxymethylsteroids), C20H33O*, charge 0, SMILES [*]C1CC[C@@]2(CO)C3CCC4CCCCC4(C)C3CCC12C
- H2O (WATER; mnx:WATER), H2O, charge 0, SMILES [H]O[H]

The same reaction in each source database:
- MetaCyc RXN-19828: a 14alpha-methylsteroid + dioxygen + a reduced [NADPH-hemoprotein reductase] => a 14alpha-hydroxymethylsteroid + H2O + an oxidized [NADPH-hemoprotein reductase]
